AMP biosynthesis via salvage pathway in Helicobacter acinonychis (strain Sheeba)

Class: Purine metabolism

Sub-pathway: AMP from adenine
Step 1 of 1: Adenine phosphoribosyltransferase, gene apt (Hac_1440), UniProt Q17W08, EC 2.4.2.7
  AMP + diphosphate = 5-phospho-alpha-D-ribose 1-diphosphate + adenine [RHEA:16609]
  Location: Cytoplasm
  Evidence for the pathway: by sequence model
